LCN15 (Homo sapiens): relations recorded in Comparative Toxicogenomics Database

LCN15 is affected by N-nitrosodiethylamine [PMID 21527772]; PhIP [PMID 20816883]; aflatoxin B1 [PMID 20106945, 21632981, 21641981, 22100608]; ampicillin [PMID 21632981]; benzo[a]pyrene [PMID 21632981, 21871943, 22316170, 27901495, 32234424]; birabresib [PMID 35486664]; bis(2-ethylhexyl) phthalate [PMID 28412506]; bisphenol A [PMID 30903817]; copper(II) sulfate [PMID 19549813]; cyclosporin A [PMID 20106945, 21632981, 25562108]; dicrotophos [PMID 28302478]; ethyl methanesulfonate [PMID 23649840]; formaldehyde [PMID 23649840]; methyl methanesulfonate [PMID 23649840]; paracetamol [PMID 22230336]; pentanal [PMID 26079696]; quercetin [PMID 21632981]; quinolin-8-ol [PMID 21632981]; rotenone [PMID 29955902]; triclosan [PMID 30510588]; tris(2-butoxyethyl) phosphate [PMID 29024780]; valproic acid [PMID 29154799].